Pathway figure: Riluzole regulates pancreatic cancer cell metabolism by suppressing the Wnt-Beta-catenin pathway
Paper: Riluzole regulates pancreatic cancer cell metabolism by suppressing the Wnt-β-catenin pathway. Sanjit K. Roy, et al. Sci Rep. 2022;12:11062. PMC9246955, F2
Candidate Homo sapiens genes, from OCR of the figure and alias matching: CAPS, MAK, APP, BAD, SAMD9L, HLA-DRB1

Caption: Riluzole regulates Wnt-β-catenin and mitochondrial pathways by RNA-Seq. Pancreatic cancer cells (MIA PaCa-2) were treated with Riluzole for 36 h. RNA was isolated. RNA-Seq was performed as described in Materials and methods. (A), Heat Map. Differential expression of genes in MIA PaCa-2 cells treated with or without riluzole. (B), Data analysis identified modulation of Wnt-β-catenin and mitochondrial pathways by riluzole in pancreatic cancer cells.
